Kinetic measurements of one enzymatic reaction
Geobacillus kaustophilus: In linear amides (EC 3.5.1), GK0924 (Q5L1H1). Source: Evolution of enzymatic activities in the enolase superfamily: N-succinylamino acid racemase and a new pathway for the irreversible conversion of D- to L-amino acids (PMID 16584181).
  - forward direction; recombinant; pH 7.4, 25 °C; kcat 4 ± 0.1 s^-1, kcat/Km(N-Succinyl-L-alanine) 1.6e+05 ± 3e+04 M^-1 s^-1, Km(N-Succinyl-L-alanine) 0.025 ± 0.005 M

Reaction: H2O + N-Succinyl-L-alanine <-> L-Alanine + Succinate (SABIO-RK)